Znrf1: innate immunity interactions
Curated in InnateDB. Organism: Mus musculus.

Tal1 interacts with Znrf1 (physical association; Znrf1 dna). chromatin immunoprecipitation assay, hematopoietic progenitor cell, hematopoietic cell line, PMID 19346495